Glycine biosynthesis in Streptococcus pyogenes serotype M49 (strain NZ131)

Class: Amino-acid biosynthesis

Sub-pathway: glycine from L-serine
Step 1 of 1: Serine hydroxymethyltransferase, gene glyA (Spy49_0898), UniProt B5XLJ2, EC 2.1.2.1
  (6R)-5,10-methylene-5,6,7,8-tetrahydrofolate + glycine + H2O = (6S)-5,6,7,8-tetrahydrofolate + L-serine [RHEA:15481]
  Cofactors: pyridoxal 5'-phosphate
  Location: Cytoplasm
  Evidence for the pathway: by sequence model
